Automatic matches of the figure's words to Homo sapiens gene names (unchecked): FOXA1, PTEN, PDK1, KMT2D, MYC, SGK1, CDK6, CDK4, CDK2, FOXO3, BCL2, BAD

Caption: Network model of oncogenic signal transduction in ER+ breast cancer. The nodes are colored according to the pathway they are part of: RTK signaling, PI3K signaling, MAPK pathway, AKT pathway, mTORC1 pathway, ER signaling, cell-death signaling (apoptosis) and cell-cycle regulation (proliferation). The network also includes selected drugs of interest in the context of breast cancer: Alpelisib (PI3K inhibitor), Ipatasertib (AKT inhibitor), Fulvestrant (ER inhibitor), Palbociclib (CDK4/6 inhibitor), Everolimus (mTOR inhibitor), Trametinib (MEK inhibitor), and Neratinib (HER1/2 inhibitor). For clarity of the figure, we merge certain nodes into a single node when there is no ambiguity; for example, a node denoting a transcript is merged with the protein it codes, e.g., BCL2 and BCL2_T (for BCL2 transcript) are shown as BCL2. The full list of network nodes is indicated in Additional File
Paper: A network modeling approach to elucidate drug resistance mechanisms and predict combinatorial drug treatments in breast cancer. Jorge Gómez Tejeda Zañudo, et al. Cancer Converg. 2017;1(1):5. PMC5876695, F3
Pathway figure: Network model of oncogenic signal transduction in ER+ breast cancer
